Pathway: lipoprotein biosynthesis (diacylglyceryl transfer)
Organism: Klebsiella variicola (strain 342) (Klebsiella pneumoniae)

Class: Protein modification

Member: Phosphatidylglycerol--prolipoprotein diacylglyceryl transferase, gene lgt (KPK_0878), UniProt B5XUQ1, EC 2.5.1.145
  L-cysteinyl-[prolipoprotein] + a 1,2-diacyl-sn-glycero-3-phospho-(1'-sn-glycerol) = an S-1,2-diacyl-sn-glyceryl-L-cysteinyl-[prolipoprotein] + sn-glycerol 1-phosphate + H(+) [RHEA:56712]
  Location: Cell inner membrane; Multi-pass membrane protein
  Function: Catalyzes the transfer of the diacylglyceryl group from phosphatidylglycerol to the sulfhydryl group of the N-terminal cysteine of a prolipoprotein, the first step in the formation of mature lipoproteins.
  Evidence for the pathway: by sequence model
